Dimethylallyl diphosphate biosynthesis in Leptospira interrogans serogroup Icterohaemorrhagiae serovar copenhageni (strain Fiocruz L1-130)

Class: Isoprenoid biosynthesis

Sub-pathway: dimethylallyl diphosphate from (2E)-4-hydroxy-3-methylbutenyl diphosphate
Step 1 of 1: 4-hydroxy-3-methylbut-2-enyl diphosphate reductase, gene ispH (LIC_11529), UniProt Q72S57, EC 1.17.7.4
  isopentenyl diphosphate + 2 oxidized [2Fe-2S]-[ferredoxin] + H2O = (2E)-4-hydroxy-3-methylbut-2-enyl diphosphate + 2 reduced [2Fe-2S]-[ferredoxin] + 2 H(+) [RHEA:24488]
  dimethylallyl diphosphate + 2 oxidized [2Fe-2S]-[ferredoxin] + H2O = (2E)-4-hydroxy-3-methylbut-2-enyl diphosphate + 2 reduced [2Fe-2S]-[ferredoxin] + 2 H(+) [RHEA:24825]
  Cofactors: [4Fe-4S] cluster
  Function: Catalyzes the conversion of 1-hydroxy-2-methyl-2-(E)-butenyl 4-diphosphate (HMBPP) into a mixture of isopentenyl diphosphate (IPP) and dimethylallyl diphosphate (DMAPP). Acts in the terminal step of the DOXP/MEP pathway for isoprenoid precursor biosynthesis.
  Evidence for the pathway: by sequence model
